Defb1 (MGI:MGI:1096878)
Organism: Mus musculus
Type: Gene Ontology causal activity model

Annotated activities:
- Defb1 acts causally upstream of or within defense response to bacterium [sequence orthology: PMID 21115716]
Other statements:
- Defb1 (located in extracellular region) [sequence orthology: PMID 21115716]